RBX1 (ring-box 1)
Homo sapiens, CollecTRI2

Regulator class: candidate transcription cofactor
Content: signed links from curated resources and from text mining of abstracts (ExTRI2); counts in brackets are statements of an increase or a decrease

Activated targets (17):
- BST2 (bone marrow stromal cell antigen 2): ExTRI2; PMID 35864225
- CUL3 (cullin 3): ExTRI2; PMID 20452971
- CXXC1 (CXXC finger protein 1): ExTRI2; PMID 35864225
- FOXM1 (forkhead box M1): ExTRI2; PMID 37259298
- ICAM1 (intercellular adhesion molecule 1): ExTRI2; PMID 33962660
- IKBKB (inhibitor of nuclear factor kappa B kinase subunit beta): ExTRI2; PMID 21795997
- IL31RA (interleukin 31 receptor A): ExTRI2; PMID 31406256
- KITLG (KIT ligand): ExTRI2; PMID 10772955
- MMP9 (matrix metallopeptidase 9): ExTRI2; PMID 33962660
- MTOR (mechanistic target of rapamycin kinase): ExTRI2 (2 up, 0 down); PMID 26742010, 22935614
- NOS2 (nitric oxide synthase 2): ExTRI2; PMID 12595462
- PKM (pyruvate kinase M1/2): ExTRI2; PMID 36810109
- PLAUR (plasminogen activator, urokinase receptor): ExTRI2; PMID 33962660
- POLR2A (RNA polymerase II subunit A): ExTRI2; PMID 30349055, 35687106
- SHH (sonic hedgehog signaling molecule): ExTRI2; PMID 33499884
- SKP2 (S-phase kinase associated protein 2): ExTRI2; PMID 10772955
- VCAM1 (vascular cell adhesion molecule 1): ExTRI2; PMID 33962660

Repressed targets (32):
- CASP3 (caspase 3): ExTRI2; PMID 17217622
- MCM10 (minichromosome maintenance 10 replication initiation factor): ExTRI2; PMID 22570418
- CHEK1 (checkpoint kinase 1): ExTRI2; PMID 21115485
- TWIST1 (twist family bHLH transcription factor 1): ExTRI2; PMID 35802537
- RHOB (ras homolog family member B): ExTRI2; PMID 25540389, 29358211
- SUFU (SUFU negative regulator of hedgehog signaling): ExTRI2; PMID 33499884
- DEPTOR (DEP domain containing MTOR interacting protein): ExTRI2 (0 up, 3 down); PMID 22965024, 26742010, 22935614
- SMAD3 (SMAD family member 3): ExTRI2; PMID 11359933
- STAT1 (signal transducer and activator of transcription 1): ExTRI2 (0 up, 2 down); PMID 38005838
- HES1 (hes family bHLH transcription factor 1): ExTRI2; PMID 29070679
- NRF1 (nuclear respiratory factor 1): ExTRI2; PMID 21953459
- TP53 (tumor protein p53): ExTRI2; PMID 35880551
- DDIT4 (DNA damage inducible transcript 4): ExTRI2; PMID 19557001
- EXO1 (exonuclease 1): ExTRI2; PMID 31562368
- TPP1 (tripeptidyl peptidase 1): ExTRI2; PMID 10385629
- KEAP1 (kelch like ECH associated protein 1): ExTRI2 (1 up, 1 down); PMID 37714439, 27216826
- PMAIP1 (phorbol-12-myristate-13-acetate-induced protein 1): ExTRI2; PMID 30954776
- WEE1 (WEE1 G2 checkpoint kinase): ExTRI2; PMID 30954776
- SESN2 (sestrin 2): ExTRI2 (0 up, 2 down); PMID 29294217
- CCND1 (cyclin D1): ExTRI2; PMID 21300445, 29279382
- CDKN1A (cyclin dependent kinase inhibitor 1A): ExTRI2 (0 up, 3 down); PMID 30041196, 35880551, 30954776
- FBXW7 (F-box and WD repeat domain containing 7): ExTRI2; PMID 19679664
- JUN (Jun proto-oncogene, AP-1 transcription factor subunit): ExTRI2; PMID 30041196
- CCL2 (C-C motif chemokine ligand 2): ExTRI2; PMID 38005838
- BCL2L11 (BCL2 like 11): ExTRI2; PMID 30954776
- ATR (ATR checkpoint kinase): ExTRI2; PMID 20566845
- GNG5 (G protein subunit gamma 5): ExTRI2; PMID 33847741
- GLI2 (GLI family zinc finger 2): ExTRI2; PMID 33499884
- NFE2L2 (NFE2 like bZIP transcription factor 2): ExTRI2 (0 up, 9 down); PMID 25114896, 24596130, 31692987, 20452971, 37573837, 25976679, 20446772, 22448038 and 4 more
- DCTN6 (dynactin subunit 6): ExTRI2 (0 up, 4 down); PMID 37639640, 30954776
- TOPBP1 (DNA topoisomerase II binding protein 1): ExTRI2; PMID 20566845
- BCL2L1 (BCL2 like 1): ExTRI2; PMID 30041196

Targets with no sign in the literature, given a positive sign by the database's default rules (21):
- CSNK1A1 (casein kinase 1 alpha 1): ExTRI2; PMID 28530236
- CCNK (cyclin K): ExTRI2; PMID 37679459
- SIRPA (signal regulatory protein alpha): ExTRI2; PMID 14701835
- PEX7 (peroxisomal biogenesis factor 7): ExTRI2; PMID 24989250
- CRBN (cereblon): ExTRI2; PMID 34033753, 34583995, 34764413, 34073624
- RPP14 (ribonuclease P/MRP subunit p14): ExTRI2; PMID 33504946
- PALB2 (partner and localizer of BRCA2): ExTRI2; PMID 26649820
- IKZF3 (IKAROS family zinc finger 3): ExTRI2; PMID 28530236
- E2F1 (E2F transcription factor 1): ExTRI2; PMID 11245432
- ESR1 (estrogen receptor 1): ExTRI2; PMID 25766326
- RPS6KB1 (ribosomal protein S6 kinase B1): ExTRI2; PMID 18279656
- DPPA2 (developmental pluripotency associated 2): ExTRI2; PMID 33862460
- DDIT3 (DNA damage inducible transcript 3): ExTRI2; PMID 24990631
- MCM3 (minichromosome maintenance complex component 3): ExTRI2; PMID 27621311
- ATF2 (activating transcription factor 2): ExTRI2; PMID 29996942, 31964530
- ZBTB3 (zinc finger and BTB domain containing 3): ExTRI2; PMID 31911863
- SERPINC1 (serpin family C member 1): ExTRI2; PMID 34324733
- IKZF1 (IKAROS family zinc finger 1): ExTRI2; PMID 28530236
- NF2 (NF2, moesin-ezrin-radixin like (MERLIN) tumor suppressor): ExTRI2; PMID 18332868
- FBXL5 (F-box and leucine rich repeat protein 5): ExTRI2; PMID 31229404
- CCNE1 (cyclin E1): ExTRI2; PMID 33290867
